One subsystem of OptFlux repository model iYali4, a genome-scale metabolic model of Yarrowia lipolytica CLIB122: 22 reactions and 9 genes.

- glutathione_C10H17N3O6S [cytoplasm] ⇌ glutathione_C10H17N3O6S [vacuole]. glutathione transport, encoded by YALI0E25069g or YALI0F12089g. Closed in the default model.
- glycogen [cytoplasm] → glycogen [vacuole]. glycogen vacuolar 'transport' via autophagy, no gene assigned. Closed in the default model.
- D-glucose_C6H12O6 [cytoplasm] ⇌ D-glucose_C6H12O6 [vacuole]. glucose transport, vacuolar, no gene assigned. Closed in the default model.
- phosphate_H3O4P [cytoplasm] ⇌ phosphate_H3O4P [vacuole]. phosphate transport, no gene assigned. Closed in the default model.
- trehalose_C12H22O11 [cytoplasm] ⇌ trehalose_C12H22O11 [vacuole]. trehalose vacuolar transport, no gene assigned. Closed in the default model.
- H2O_H2O [cytoplasm] ⇌ H2O_H2O [vacuole]. water diffusion, no gene assigned. Closed in the default model.
- L-asparagine_C4H8N2O3 [cytoplasm] + H+_p+1 [vacuole] → H+_p+1 [cytoplasm] + L-asparagine_C4H8N2O3 [vacuole]. L-asparagine transport, encoded by YALI0F30063g. Closed in the default model.
- putrescine_C4H12N2 [cytoplasm] + H+_p+1 [vacuole] ⇌ H+_p+1 [cytoplasm] + putrescine_C4H12N2 [vacuole]. putrescine transport, encoded by YALI0A15576g or YALI0F07062g. Closed in the default model.
- spermidine_C7H19N3 [cytoplasm] + H+_p+1 [vacuole] ⇌ H+_p+1 [cytoplasm] + spermidine_C7H19N3 [vacuole]. spermidine transport, encoded by YALI0A15576g or YALI0F07062g. Closed in the default model.
- spermine_C10H26N4 [cytoplasm] + H+_p+1 [vacuole] ⇌ H+_p+1 [cytoplasm] + spermine_C10H26N4 [vacuole]. spermine transport, encoded by YALI0B21142g or YALI0A15576g or YALI0F07062g. Closed in the default model.
- H+_p+1 [cytoplasm] ⇌ H+_p+1 [vacuole]. H+ diffusion, no gene assigned. Closed in the default model.
- H+_p+1 [vacuole] + L-asparagine_C4H8N2O3 [vacuole] → H+_p+1 [cytoplasm] + L-asparagine_C4H8N2O3 [cytoplasm]. L-aspartate transport, encoded by YALI0E10637g. Closed in the default model.
- H+_p+1 [vacuole] + L-aspartate_C4H7NO4 [vacuole] → H+_p+1 [cytoplasm] + L-aspartate_C4H7NO4 [cytoplasm]. L-aspartate transport, encoded by YALI0D11836g. Closed in the default model.
- H+_p+1 [vacuole] + L-glutamate_C5H9NO4 [vacuole] → H+_p+1 [cytoplasm] + L-glutamate_C5H9NO4 [cytoplasm]. L-glutamate transport, encoded by YALI0D11836g. Closed in the default model.
- L-glutamine_C5H10N2O3 [cytoplasm] + H+_p+1 [vacuole] → H+_p+1 [cytoplasm] + L-glutamine_C5H10N2O3 [vacuole]. L-glutamine transport, encoded by YALI0F30063g. Closed in the default model.
- H+_p+1 [vacuole] + L-glutamine_C5H10N2O3 [vacuole] → H+_p+1 [cytoplasm] + L-glutamine_C5H10N2O3 [cytoplasm]. L-glutamine transport, encoded by YALI0E10637g. Closed in the default model.
- L-isoleucine_C6H13NO2 [cytoplasm] + H+_p+1 [vacuole] → H+_p+1 [cytoplasm] + L-isoleucine_C6H13NO2 [vacuole]. L-isoleucine transport, encoded by YALI0F30063g.
- H+_p+1 [vacuole] + L-isoleucine_C6H13NO2 [vacuole] → H+_p+1 [cytoplasm] + L-isoleucine_C6H13NO2 [cytoplasm]. L-isoleucine transport, encoded by YALI0E10637g. Closed in the default model.
- L-leucine_C6H13NO2 [cytoplasm] + H+_p+1 [vacuole] → H+_p+1 [cytoplasm] + L-leucine_C6H13NO2 [vacuole]. L-leucine transport, vacuoluar, encoded by YALI0F30063g. Closed in the default model.
- H+_p+1 [vacuole] + L-leucine_C6H13NO2 [vacuole] → H+_p+1 [cytoplasm] + L-leucine_C6H13NO2 [cytoplasm]. L-leucine transport, vacuoluar, encoded by YALI0E10637g. Closed in the default model.
- L-tyrosine_C9H11NO3 [cytoplasm] + H+_p+1 [vacuole] → H+_p+1 [cytoplasm] + L-tyrosine_C9H11NO3 [vacuole]. L-tyrosine transport, encoded by YALI0E18095g or YALI0F30063g. Closed in the default model.
- H+_p+1 [vacuole] + L-tyrosine_C9H11NO3 [vacuole] → H+_p+1 [cytoplasm] + L-tyrosine_C9H11NO3 [cytoplasm]. L-tyrosine transport, encoded by YALI0E10637g. Closed in the default model.

Subsystem: Transport, vacuole